Pathway figure: Fe/S cluster biogenesis
Paper: Iron–sulfur clusters: from metals through mitochondria biogenesis to disease. Mauricio Cardenas-Rodriguez, et al. J Biol Inorg Chem. 2018;23(4):509-520. PMC6006200, Fig. 2
Possible Homo sapiens genes, matched automatically to the figure's text: NFS1, XS, CFD

Caption: Fe/S cluster biogenesis. The process includes three different stages, two in mitochondria (A and B), and one in the cytosol (C). In the mitochondrial matrix, the ISC machinery (A) is responsible for the formation of the clusters and the maturation of the apoproteins. An unknown compound (X-S) is exported from the matrix (B) through the ISC export pathway. In the cytosol (C), the CIA machinery takes over for the incorporation of the clusters in the proteins
